Curated chemical-gene interactions, Comparative Toxicogenomics Database
Organism: Daphnia magna

The compound results in decreased expression of mRNA:
- HR96, HSC70, NPC1B, VTG2 (PMID 30453266)

The compound results in increased expression of mRNA:
- CAT (PMID 30453266)

Effects on cell and tissue processes:
- the compound results in increased negative regulation of fatty acid metabolic process, in Body Regions (PMID 30453266)
- the compound results in increased positive regulation of lipid biosynthetic process, in Body Regions (PMID 30453266)

Compound: Dibutyl Phthalate (MeSH D003993)
